Automatic matches of the figure's words to Homo sapiens gene names (unchecked): POLB, ILK, GAK, F2, HTR3A, CLK3, DYRK2, IRAK4, NAAA, ABCB1, LCK, CBFB, CDK4, TGFBR1, CDC42, PRKACA, ALDH3A1, FLT1, TBK1, MAP2K1, AXL, GRM1, MAPK3, HTR7, AURKB, NTRK1, ITK, ACHE, TTK, HLA-DRB1, DHFR, RPS6KB1, CA7, MAPK9, SETD7, SYK, BTK, HDAC1, HDAC6, TRPV1, GRK3, GRK2, SLC6A3, SIRT1, BRAF, HPGD, AR, NEK1, LAT, CLK2, SNCA, QPCT, PIK3CB, SLC9A1, SRC, DUSP3, CDK1, TGM2, DRD1, MAPK1, PLAA, HDAC3, CYP19A1, MTOR, MAPK11, CPT2, HDAC2, PIK3CD, BAD, MAPK14, HDAC11, HTR2C, TDP2, PARP2, TRHR, AKT1, MME, SCD, CALCRL, FGFR1, CREBBP, AKT2, KCNH2, CXCR1, FL1, BRD4, P2RX3, PDCD4, CDC25A, SLC10A2, BRD3, FABP3, PTPN2, PTPN1, CDC25B, PIK3C3, TTL, PARP1, ACKR3, PTGS1, EPHX2, CCR1, IDH1, GSK3A, MAPK13, MDM2, CAPN2, REN, AKT3, KIT, HMGCR, CNR1, TERT, PPARD, FABP1, PPARA, PPARG, FABP4

Caption: (A) Compound target–protein–protein interaction functional enrichment network of A. mexicana. (B) Pathway enrichment network
Paper: Metabolomics and network pharmacology–guided analysis of TNF-α expression by Argemone mexicana (Linn) targeting NF-kB the signalling pathway in cancer cell lines. Sunanda Kulshrestha, et al. Front Oncol. 2024;14(NA). PMC11648424, F2
Pathway figure: Compound target–protein–protein interaction functional enrichment network of A
